ModelSEED biochemistry: compounds

Alpha-C-phycocyanin-PCB84 (cpd36225): formula C36H42N5O7R2S, charge -1; SMILES *[NH2+][C@@H](CSC(C)C1C(Cc2[nH]c(/C=c3\[nH]c(=CC4=NC(=O)C(CC)=C4C)c(C)c3CCC(=O)[O-])c(CCC(=O)[O-])c2C)=NC(=O)[C@@H]1C)C(*)=O; synonyms a [C-phycocyanin alpha-subunit-Cys84]-phycocyanobilin; a [C-phycocyanin alpha-subunit]-Cys84-phycocyanobilin; MetaCyc Alpha-C-phycocyanin-PCB84; reaction: Alpha-C-phycocyanin-PCB84 <=> L-Cysteine-Desulfurases + (2R,3E)-phycocyanobilin (rxn41438)
Marinoloyl-Coa (cpd36226): formula C46H71N7O23P3RS, charge -4; SMILES *C(/C(C)=C/C(=O)OCCCCCCCC(=O)SCCNC(=O)CCNC(=O)[C@H](O)C(C)(C)COP(=O)([O-])OP(=O)([O-])OC[C@H]1O[C@@H](n2cnc3c(N)ncnc32)[C@H](O)[C@@H]1OP(=O)([O-])[O-])[C@@H]1OC[C@H](C/C=C/[C@@H](C)[C@H](C)O)[C@@H](O)[C@H]1O; synonyms a marinoloyl-CoA; MetaCyc Marinoloyl-Coa; reaction: ATP + CoA + Marinolic-Acids <=> PPi + AMP + Marinoloyl-Coa (rxn43755)
Type-3-H-Antigen (cpd36228): formula C20H34NO15R, charge 0; SMILES *O[C@H]1O[C@H](CO)[C@H](O)[C@H](O[C@@H]2O[C@H](CO)[C@H](O)[C@H](O)[C@H]2O[C@@H]2O[C@@H](C)[C@@H](O)[C@@H](O)[C@@H]2O)[C@H]1NC(C)=O; synonyms alpha-L-fucosyl-(1,2)-beta-D-galactosyl-(1,3)-N-acetyl-alpha-D-galactosamine-(1->protein]; alphaFuc-(1,2)-betaGal-(1->3)-alphaGalNac-(1->R); an H type 3 histo-blood group antigen; MetaCyc Type-3-H-Antigen; reaction: beta-D-Galactosyl-1,3-N-acetyl-D-galactosaminyl-R + GDP-beta-L-fucose <=> GDP + H+ + Type-3-H-Antigen (rxn45896)
Poly-U-Tails (cpd36229): synonyms a poly (U) tail; MetaCyc Poly-U-Tails; reaction: H2O + Poly-U-Tails <=> Oligonucleotides (rxn46904)
Bacillus-Teichuronic-Peptidoglycan (cpd36230): formula C96H143N12O69PR, charge -7; SMILES *O[C@H]1[C@H](O)[C@@H](O)[C@H](O[C@H]2[C@H](O)[C@@H](O)[C@H](O[C@H]3[C@@H](O)[C@@H](CO)O[C@@H](OC[C@H]4O[C@@H](O[C@H]5[C@H](O)[C@@H](O)[C@H](O[C@H]6[C@H](O)[C@@H](O)[C@H](O[C@H]7[C@@H](O)[C@@H](CO)O[C@@H](OC[C@H]8O[C@H](OP(=O)([O-])OC[C@H]9O[C@H](O)[C@H](NC(C)=O)[C@@H](O[C@H](C)C(=O)N[C@@H](C)C(=O)N[C@H](CCC(=O)N[C@@H](CCC[C@@H]([NH3+])C(=O)[O-])C(=O)N[C@H](C)C(=O)N[C@H](C)C(=O)[O-])C(=O)[O-])[C@@H]9O[C@H]9O[C@H](CO)[C@@H](O)[C@H](O)[C@H]9NC(C)=O)[C@H](NC(C)=O)[C@@H](O)[C@H]8O)[C@@H]7NC(C)=O)O[C@@H]6C(=O)[O-])O[C@@H]5C(=O)[O-])[C@H](NC(C)=O)[C@@H](O)[C@H]4O)[C@@H]3NC(C)=O)O[C@@H]2C(=O)[O-])O[C@@H]1C(=O)[O-]; synonyms a peptidoglycan-teichuronic acid complex (B. subtilis 168); MetaCyc Bacillus-Teichuronic-Peptidoglycan; reaction: H2O + GlcNAc-(1->4)-MurNAc-pentapeptide-diphosphoundecaprenol + CPD-19352 <=> 2 H+ + Bactoprenyl diphosphate + di-trans,poly-cis-Undecaprenyl phosphate + Bacillus-Teichuronic-Peptidoglycan (rxn42283)
Man3-GlcNAc4-Xyl-Fuc3-Gal2-Proteins (cpd36231): formula C89H147N6O63R2, charge 1; SMILES *[NH2+][C@@H](CC(=O)N[C@@H]1O[C@H](CO)[C@@H](O[C@@H]2O[C@H](CO)[C@@H](O[C@@H]3O[C@H](CO[C@H]4O[C@H](CO)[C@@H](O)[C@H](O)[C@@H]4O[C@H]4O[C@H](CO)[C@@H](O[C@@H]5O[C@@H](C)[C@@H](O)[C@@H](O)[C@@H]5O)[C@H](O[C@@H]5O[C@H](CO)[C@H](O)[C@H](O)[C@H]5O)[C@H]4NC(C)=O)[C@@H](O)[C@H](O[C@H]4O[C@H](CO)[C@@H](O)[C@H](O)[C@@H]4O[C@@H]4O[C@H](CO)[C@@H](O[C@@H]5O[C@@H](C)[C@@H](O)[C@@H](O)[C@@H]5O)[C@H](O[C@@H]5O[C@H](CO)[C@H](O)[C@H](O)[C@H]5O)[C@H]4NC(C)=O)[C@@H]3O[C@@H]3OC[C@@H](O)[C@H](O)[C@H]3O)[C@H](O)[C@H]2NC(C)=O)[C@H](O[C@@H]2O[C@@H](C)[C@@H](O)[C@@H](O)[C@@H]2O)[C@H]1NC(C)=O)C(*)=O; synonyms a beta-D-Gal-(1->3)-[alpha-L-Fuc-(1->4)]-beta-D-GlcNAc-(1->2)-alpha-D-Man-(1->3)-[beta-D-Gal-(1->3)-[alpha-L-Fuc-(1->4)]-beta-D-GlcNAc-(1->2)-alpha-D-Man-(1->6)]-[beta-D-Xyl-(1->2)]-beta-D-Man-(1->4)-beta-D-GlcNAc-(1->4)-[alpha-L-Fuc-(1->3)]-beta-D-GlcNAc-N-Asn-[protein]; MetaCyc Man3-GlcNAc4-Xyl-Fuc3-Gal2-Proteins; reaction: 2 GDP-beta-L-fucose + Man3-GlcNAc4-Xyl-Fuc-Gal2-Proteins <=> 2 GDP + 2 H+ + Man3-GlcNAc4-Xyl-Fuc3-Gal2-Proteins (rxn44846)
BETA-ACIDS (cpd36235): formula C22H29O4R, charge 0; SMILES *C(=O)C1C(=O)C(CC=C(C)C)C(=O)C(CC=C(C)C)(CC=C(C)C)C1=O; synonyms 2-acyl-4,6,6-triprenylphloroglucinol(1-); a 2-acyl-4,6,6-triprenylphloroglucinol; a 2-acyl-4,6,6-trisprenylphloroglucinol; a beta bitter acid; beta-bitter acid anion; MetaCyc BETA-ACIDS; ChEBI 134348; reaction: DMAPP + CPD-19788 <=> PPi + BETA-ACIDS (rxn43378)
Microtubules (cpd36238): synonyms a microtubule; MetaCyc Microtubules; reaction: H2O + ATP + Microtubules <=> ADP + Phosphate + H+ + Tubulin-Heterodimers (rxn46169)
CPD-18607 (cpd36240): formula C36H71O9PR, charge -1; SMILES *CCCCC[C@H](C)CCC[C@H](C)CCC[C@H](C)CCC[C@H](C)CCC[C@H](C)CCCOP(=O)([O-])O[C@H]1O[C@H](CO)[C@@H](O)[C@H](O)[C@@H]1O; synonyms a beta-D-mannosyl phosphomycoketide; MetaCyc CPD-18607; reaction: GDP-mannose + Mycoketide-Phosphates <=> GDP + CPD-18607 (rxn45931)
Protein-With-N-Terminal-X-Trp (cpd36241): formula C15H16N4O3R3, charge 1; SMILES *C(=O)[C@H](*)NC(=O)[C@H](Cc1c[nH]c2ccccc12)NC(=O)[C@H](*)[NH3+]; synonyms a peptide with an N-terminal Xaa-Trp dipeptide; MetaCyc Protein-With-N-Terminal-X-Trp; reaction: H2O + Protein-With-N-Terminal-X-Trp <=> Amino-Acids-20 + Protein-With-N-Terminal-Tryptophans (rxn45373)
ssRNA-with-3phosphate (cpd36243): synonyms an RNase product with a 3' phosphate; an endoribonuclease product with a 3' phosphate; MetaCyc ssRNA-with-3phosphate; reaction: H2O + mRNAs <=> ssRNA-with-3phosphate + ssRNA-with-5OH (rxn40980)
tRNA-uridine35 (cpd36244): formula C9H10N2O12P2R2, charge -2; SMILES *OP(=O)([O-])OC[C@H]1O[C@@H](n2ccc(=O)[nH]c2=O)[C@H](O)[C@@H]1OP(=O)([O-])O*; synonyms a uridine35 in tRNA; MetaCyc tRNA-uridine35; reaction: tRNA-uridine35 <=> tRNA-pseudouridine35 (rxn43241)
an-Nsup3sup-methylcytosine-in-DNA (cpd36248): formula C10H14N3O10P2R2, charge -1; SMILES *OP(=O)([O-])OC[C@H]1O[C@@H](n2ccc(N)[n+](C)c2=O)C[C@@H]1OP(=O)([O-])O*; synonyms an N3-methylcytosine in DNA; MetaCyc an-Nsup3sup-methylcytosine-in-DNA; reaction: O2 + 2-Oxoglutarate + an-Nsup3sup-methylcytosine-in-DNA <=> CO2 + Succinate + Formaldehyde + H+ + DNA-Cytosines (rxn44331)
N-acetylarylamines (cpd36252): synonyms an N-acetylarylamine; MetaCyc N-acetylarylamines; reaction: Acetyl-CoA + Aryl-Amines <=> CoA + N-acetylarylamines (rxn41416)
2-4-2-N-linked-Glycan (cpd36254): formula C62H102N7O42R2, charge 1; SMILES *[NH2+][C@@H](CC(=O)N[C@@H]1O[C@H](CO)[C@@H](O[C@@H]2O[C@H](CO)[C@@H](O[C@@H]3O[C@H](CO[C@H]4O[C@H](CO)[C@@H](O)[C@H](O)[C@@H]4O[C@H]4O[C@H](CO)[C@@H](O)[C@H](O)[C@H]4NC(C)=O)[C@@H](O[C@@H]4O[C@H](CO)[C@@H](O)[C@H](O)[C@H]4NC(C)=O)[C@H](O[C@H]4O[C@H](CO)[C@@H](O)[C@H](O)[C@@H]4O[C@@H]4O[C@H](CO)[C@@H](O)[C@H](O)[C@H]4NC(C)=O)[C@@H]3O)[C@H](O)[C@H]2NC(C)=O)[C@H](O)[C@H]1NC(C)=O)C(*)=O; synonyms [(2),(4),(2)]-N-linked glycan; a {beta-D-GlcNAc-(1->2)-alpha-D-Man-(1->3)-[beta-D-GlcNAc-(1->2)-alpha-D-Man-(1->6)]-[beta-D-GlcNAc-(1->4)]-beta-D-Man-(1->4)-beta-D-GlcNAc-(1->4)-beta-D-GlcNAc}-N-Asn-[protein]; bis-2,2 N-glycan; MetaCyc 2-4-2-N-linked-Glycan; reaction: UDP-N-acetylglucosamine + 2-2-N-linked-Glycan <=> UDP + H+ + 2-4-2-N-linked-Glycan (rxn48086)
Aminopeptidase-Ey-Substrates (cpd36255): formula C4H6N2O2R3, charge 1; SMILES *C(=O)[C@H](*)NC(=O)[C@H](*)[NH3+]; synonyms an aminopeptidase Ey substrate; MetaCyc Aminopeptidase-Ey-Substrates; reaction: H2O + Aminopeptidase-Ey-Substrates <=> N-Terminal amino acid + Amino-Acids-20 (rxn45290)
Peptide-containing-Lysine (cpd36257): formula C10H18N4O3R4, charge 2; SMILES *[NH2+][C@@H](*)C(=O)N[C@@H](CCCC[NH3+])C(=O)N[C@@H](*)C(*)=O; synonyms a peptide containing an internal L-lysine; MetaCyc Peptide-containing-Lysine; reaction: H2O + Peptide-containing-Lysine <=> N-Terminal amino acid + Peptide-with-C-terminal-Lysine (rxn46679)
Teichoic-Peptidoglycan-Complex (cpd36260): formula C58H95N10O38P2R2, charge -3; SMILES *OC[C@@H](O)COP(=O)([O-])O[C@H]1[C@H](O)[C@H](NC(C)=O)[C@H](O[C@H]2[C@H](O)[C@@H](NC(C)=O)[C@@H](OP(=O)([O-])OC[C@H]3O[C@H](O)[C@H](NC(C)=O)[C@@H](O[C@H](C)C(=O)N[C@@H](C)C(=O)N[C@H](CCC(=O)N[C@@H](CCC[C@H](*)[NH3+])C(=O)N[C@H](C)C(=O)N[C@H](C)C(=O)[O-])C(=O)[O-])[C@@H]3O[C@H]3O[C@H](CO)[C@@H](O)[C@H](O)[C@H]3NC(C)=O)O[C@@H]2CO)O[C@@H]1CO; synonyms R-(2R)-glycerylphospho)-N-acetyl-beta-D-mannosaminyl-(1->4)-N-acetyl-alpha-D-glucosaminyl-phospho-lipid II; a peptidoglycan-wall teichoic acid complex; MetaCyc Teichoic-Peptidoglycan-Complex; reaction: H2O + NAcMur-Peptide-NAcGlc-Undecaprenols + Teichoic-Acid <=> 2 H+ + Bactoprenyl diphosphate + di-trans,poly-cis-Undecaprenyl phosphate + Teichoic-Peptidoglycan-Complex (rxn46768)
Trans-Delta2-meromycolyl-ACP-46-and-up (cpd36262): formula C60H113N3O9PR3S, charge 0; SMILES *CCCCCCCCCCCCCCCCCCCCCCCCCCCCCCCCCCCCCCCCCCC/C=C/C(=O)SCCNC(=O)CCNC(=O)[C@H](O)C(C)(C)COP(=O)([O-])OC[C@H]([NH2+]*)C(*)=O; synonyms a trans-delta2-meromycolyl-[acp] with a chain length larger than 46; MetaCyc Trans-Delta2-meromycolyl-ACP-46-and-up; reaction: 3-OH-Meromycolyl-ACP-46-and-up <=> H2O + Trans-Delta2-meromycolyl-ACP-46-and-up (rxn47747)
Protein-N-terminal-N-Ac-L-threonine (cpd36263): formula C6H10NO3R, charge 0; SMILES *C(=O)[C@@H](NC(C)=O)[C@@H](C)O; synonyms N-terminal N(alpha)-acetyl-L-threonine residue; a [protein] N-terminal Nalpha-acetyl-L-threonine; an N-terminal Nalpha-acetyl-L-threonyl-[protein]; MetaCyc Protein-N-terminal-N-Ac-L-threonine; ChEBI 133375; reaction: Acetyl-CoA + Protein-N-terminal-L-threonine <=> CoA + H+ + Protein-N-terminal-N-Ac-L-threonine (rxn43909)
N3-fumaramoyl-DAP-DdaD (cpd36268): formula C21H36N6O11PR2S, charge 1; SMILES *[NH2+][C@@H](COP(=O)([O-])OCC(C)(C)[C@@H](O)C(=O)NCCC(=O)NCCSC(=O)[C@@H]([NH3+])CNC(=O)/C=C/C(N)=O)C(*)=O; synonyms an N-3-fumaramoyl-(S)-2,3-diaminopropanoyl-[DdaD non-ribosomal peptide synthase]; MetaCyc N3-fumaramoyl-DAP-DdaD; reaction: O2 + 2-Oxoglutarate + N3-fumaramoyl-DAP-DdaD <=> CO2 + Succinate + N-3-epoxysuccinamoyl-DAP-DdaD (rxn45195)
Heparosan-D-glucuronate (cpd36271): formula C14H20NO12R2, charge -1; SMILES *O[C@@H]1O[C@H](C(=O)[O-])[C@@H](O[C@H]2O[C@H](CO)[C@@H](O*)[C@H](O)[C@H]2NC(C)=O)[C@H](O)[C@H]1O; synonyms a [heparosan]-beta-D-glucuronate; MetaCyc Heparosan-D-glucuronate; reaction: Heparosan-D-glucuronate <=> Acharan-L-iduronate (rxn47620)
GlcNAc-MurNAc-tetrapeptide (cpd36272): formula C36H59N7O19R, charge -1; SMILES *C([NH3+])CCC[C@H](NC(=O)CC[C@@H](NC(=O)[C@H](C)NC(=O)[C@@H](C)O[C@@H]1[C@@H](NC(C)=O)[C@@H](O)O[C@H](CO)[C@H]1O[C@@H]1O[C@H](CO)[C@@H](O)[C@H](O)[C@H]1NC(C)=O)C(=O)[O-])C(=O)N[C@H](C)C(=O)[O-]; synonyms a GlcNAc-MurNAc-tetrapeptide; an N-acetyl-D-glucosamine-N-acetylmuramoyl-tetrapeptide; MetaCyc GlcNAc-MurNAc-tetrapeptide; reaction: GlcNAc-MurNAc-tetrapeptide <=> H2O + N-Acetyl-D-glucosamine(anhydrous)N-Acetylmuramyl-tetrapeptide (rxn46932)
C32-mycocerosyl-MAS (cpd36279): formula C46H88N3O9PR2S, charge 0; SMILES *[NH2+][C@@H](COP(=O)([O-])OCC(C)(C)[C@@H](O)C(=O)NCCC(=O)NCCSC(=O)[C@H](C)C[C@H](C)C[C@H](C)C[C@H](C)CCCCCCCCCCCCCCCCCCCC)C(*)=O; synonyms C32-mycocerosyl-[mycocerosic acid synthase]; MetaCyc C32-mycocerosyl-MAS; reaction: 8 NADPH + 12 H+ + 4 D-methylmalonyl-CoA + Arachidoyl-ACPs <=> 4 H2O + 8 NADP + 4 CoA + 4 CO2 + C32-mycocerosyl-MAS (rxn43489)
N-Ac-N-terminal-L-valine (cpd36280): formula C7H12NO2R, charge 0; SMILES *C(=O)[C@@H](NC(C)=O)C(C)C; synonyms N-terminal N(alpha)-acetyl-L-valine residue; a [protein] N-terminal Nalpha-acetyl-L-valine; an N-terminal Nalpha-acetyl-L-valyl-[protein]; MetaCyc N-Ac-N-terminal-L-valine; ChEBI 133371
2Fe-2S-proteins (cpd36283): synonyms a holo-[2Fe-2S] cluster protein; an [2Fe-2S] cluster protein; MetaCyc 2Fe-2S-proteins; reaction: Apo-FeS-cluster-proteins + Chap-ATP-Co-chaperone-SP-2Fe2S-Complex <=> Phosphate + 2Fe-2S-proteins + FeS-Cluster-Co-Chaperones + Chap-ADP-apo-SP-Complex (rxn44060)
DHB-Seryl-EntF (cpd36284): formula C24H35N4O13PR2S, charge 0; SMILES *[NH2+][C@@H](COP(=O)([O-])OCC(C)(C)[C@@H](O)C(=O)NCCC(=O)NCCSC(=O)[C@H](CO)NC(=O)c1cccc(O)c1O)C(*)=O; synonyms a DHB-seryl-[EntF L-seryl-carrier protein]; an N-(2,3-dihydroxybenzoyl)-seryl-[EntF L-seryl-carrier protein]; MetaCyc DHB-Seryl-EntF; reaction: 3 DHB-Seryl-EntF <=> Enterobactin + 3 ACP (rxn43784)
ssRNA-with-5OH (cpd36285): synonyms an RNase product with a 5' OH; MetaCyc ssRNA-with-5OH; reaction: H2O + mRNAs <=> ssRNA-with-3phosphate + ssRNA-with-5OH (rxn40980)